Reaction: H2O + Raucaffricine <-> D-Glucose + Vomilenine (SABIO-RK)
Pathways: Biosynthesis of secondary metabolites; Indole alkaloid biosynthesis
KEGG Reaction: R03703